MNXR204055: reaction in the MetaNetX namespace

Reaction: D-glucuronate (MNXM1105765) + 6-hydroxy-fluvastatin (MNXM1581264) = 6-hydroxy-fluvastatin-glucuronide (MNXM1581265) + H2O (WATER)
Mass and charge balanced.
Compounds:
- D-glucuronate (MNXM1105765; chebi:58720), C6H9O7, charge -1, SMILES O=C([O-])[C@H]1OC(O)[C@H](O)[C@@H](O)[C@@H]1O
- 6-hydroxy-fluvastatin (MNXM1581264; vmhM:6ohfvs), C24H25FNNaO5, charge 0, SMILES CC(C)N1C2=C(C([O-])=CC=C2)C(C2=CC=C(F)C=C2)=C1C=CC(O)CC(O)CC(=O)O.[Na+]
- 6-hydroxy-fluvastatin-glucuronide (MNXM1581265; vmhM:6ohfvsglu), C30H32FNNaO11, charge -1, SMILES CC(C)N1C(C=CC(O)CC(O)CC(=O)[O-])=C(C2=CC=C(F)C=C2)C2=C1C=CC=C2OC1OC(C(=O)[O-])C(O)C(O)C1O.[Na+]
- H2O (WATER; mnx:WATER), H2O, charge 0, SMILES [H]O[H]

The same reaction in each source database:
- VMH 6OHFVSGLU_GLCAASE: Water + 6-hydroxy-fluvastatin-glucuronide => D-glucuronate + 6-hydroxy-fluvastatin
- VMH 6OHFVSGLU_GLCAASEe: Water + 6-hydroxy-fluvastatin-glucuronide => D-glucuronate + 6-hydroxy-fluvastatin
- VMH 6OHFVSGLU_GLCAASEepp: Water + 6-hydroxy-fluvastatin-glucuronide => D-glucuronate + 6-hydroxy-fluvastatin
